Text mining of the figure suggests these Homo sapiens genes: VEGFA, VEGFB, VEGFC, VEGFD, PGF, ELAVL1, KDR, ROCK1, ROCK2, PTK2B, PLCG1, PLCG2, SHC1, SHC2, SHC3, SHC4, NR0B2, PTK2, PXN, PXDN, GRB2, SH2D2A, ACTA1, ACTA2, ACTB, ACTC1, ACTG1, ACTG2, VCL, XYLT2, SOS1, SOS2, YWHAE, BCL2

Caption: VEGF signaling pathway in males (A) and females (B) exposed to SAMe during pregnancy. Ingenuity pathway analysis of differentially expressed genes in mice treated with SAMe administration. Ingenuity Pathway (IPA) Analysis identified the VEGF-a (vascular endothelial growth factor A) signaling pathway as being enriched. The network was generated through the use of IPA (Qiagen, Ingenuity Systems, www.ingenuity.com) on normalized mRNA values measured by Nanostring analysis. Nodes represent molecules in a pathway, while the biological relationship between nodes is represented by a line (edge). Edges are supported by at least one reference in the Ingenuity Knowledge Base. The brightness of color in a node indicates the degree of upregulation (red) or downregulation (green). Nodes are displayed using shapes that represent the functional class of a gene product (Circle = Other, Nested Circle = Group or Complex, Rhombus = Peptidase, Square = Cytokine, Triangle = Kinase, Vertical ellipse = Transmembrane receptor). Edges are marked with symbols to represent the relationship between nodes (Line only = Binding only, Flat line = inhibits, Solid arrow = Acts on, Solid arrow with flat line = inhibits and acts on, Open circle = leads to, Open arrow = translocates to).
Paper: Prenatal S-Adenosine Methionine (SAMe) Induces Changes in Gene Expression in the Brain of Newborn Mice That Are Prevented by Co-Administration of Valproic Acid (VPA). Liza Weinstein-Fudim, et al. Int J Mol Sci. 2020 Apr;21(8):2834. PMC7215397, F3a
Pathway figure: Prenatal S-Adenosine Methionine (SAMe) Induces Changes in Gene Expression in the Brain of Newborn Mice That Are Prevented by Co-Administration of Valproic Acid (VPA)
